Organism: Mycolicibacterium paratuberculosis (strain ATCC BAA-968 / K-10) (Mycobacterium paratuberculosis)

Sub-pathway: 2-hydroxy-3-oxobutyl phosphate from D-ribulose 5-phosphate
Step 1 of 1: Riboflavin biosynthesis protein RibBA, gene ribBA (MAP_1140), UniProt Q741F1, EC 4.1.99.12, 3.5.4.25
  D-ribulose 5-phosphate = (2S)-2-hydroxy-3-oxobutyl phosphate + formate + H(+) [RHEA:18457]
  GTP + 4 H2O = 2,5-diamino-6-hydroxy-4-(5-phosphoribosylamino)-pyrimidine + formate + 2 phosphate + 3 H(+) [RHEA:23704]
  Cofactors: Mg(2+), Mn(2+), Zn(2+)
  Function: Catalyzes the conversion of D-ribulose 5-phosphate to formate and 3,4-dihydroxy-2-butanone 4-phosphate.
  Function: Catalyzes the conversion of GTP to 2,5-diamino-6-ribosylamino-4(3H)-pyrimidinone 5'-phosphate (DARP), formate and pyrophosphate.
  Evidence for the pathway: by sequence model

Sub-pathway: 5-amino-6-(D-ribitylamino)uracil from GTP
Step 1 of 4: Riboflavin biosynthesis protein RibBA, gene ribBA (MAP_1140), UniProt Q741F1, EC 4.1.99.12, 3.5.4.25
  D-ribulose 5-phosphate = (2S)-2-hydroxy-3-oxobutyl phosphate + formate + H(+) [RHEA:18457]
  GTP + 4 H2O = 2,5-diamino-6-hydroxy-4-(5-phosphoribosylamino)-pyrimidine + formate + 2 phosphate + 3 H(+) [RHEA:23704]
  Cofactors: Mg(2+), Mn(2+), Zn(2+)
  Evidence for the pathway: by sequence model

Sub-pathway: riboflavin from 2-hydroxy-3-oxobutyl phosphate and 5-amino-6-(D-ribitylamino)uracil
Step 1 of 2: 6,7-dimethyl-8-ribityllumazine synthase, gene ribH (MAP_1141), UniProt P61725, EC 2.5.1.78
  (2S)-2-hydroxy-3-oxobutyl phosphate + 5-amino-6-(D-ribitylamino)uracil = 6,7-dimethyl-8-(1-D-ribityl)lumazine + phosphate + 2 H2O + H(+) [RHEA:26152]
  Evidence for the pathway: by sequence model

Pathway: riboflavin biosynthesis (cofactor biosynthesis) in Mycolicibacterium paratuberculosis (strain ATCC BAA-968 / K-10) (Mycobacterium paratuberculosis).
